A drug

Properties
Formula: (C8H7O3S)n. aNa. (n-a)K

Efficacy
Antidiarrheal

Interactions
DDI search

This drug is Tolevamer potassium sodium (USAN).
KEGG drug D06178

Classification
Anatomical Therapeutic Chemical (ATC) classification > V VARIOUS > V03 ALL OTHER THERAPEUTIC PRODUCTS > V03A ALL OTHER THERAPEUTIC PRODUCTS > V03AE Drugs for treatment of hyperkalemia and hyperphosphatemia > V03AE01 Polystyrene sulfonate

Comment
Treatment of Clostridium difficile associated diarrhea
ATC code: V03AE01
Chemical structure group: DG01160
Product (DG01160): D03263<JP/US> D03270<JP>

Cross-references
CAS: 81998-90-5
PubChem: 47207836
